Glycerophospholipid metabolism in Escherichia coli W (part 2 of 2)
Subsystem of iEC1364_W, a genome-scale metabolic model of Escherichia coli W. It holds 248 reactions and 26 genes.
The model file names no subsystems; reactions are grouped by the subsystem or pathway that their identifiers have in BiGG, VMH, KEGG or MetaCyc, so a group may be only a fragment of its pathway.

reaction | equation | compartment | EC | gene rule | PMID
ALPATE160pp: Apolipoprotein N-acyltransferase (phosphatidylethanolamine, periplasm) | Applipoprotein + Phosphatidylethanolamine (dihexadecanoyl, n-C16:0) → 2-Acyl-sn-glycero-3-phosphoethanolamine (n-C16:0) + Lipoprotein | periplasm | - | lnt [ECW_m0712] and lpp [ECW_m1844] | -
ALR4x: Aldose reductase (acetol) | Acetol cytosol + H+ + NADH → (R)-Propane-1,2-diol + NAD+ | cytosol | - | gldA [ECW_m4302] | -
GPDDA5: Glycerophosphodiester phosphodiesterase (Glycerophosphoinositol) | Sn-Glycero-3-phospho-1-inositol + H2O → Glycerol 3-phosphate + H+ + Myo-Inositol | cytosol | 3.1.4.44 | ugpQ [ECW_m3708] | -
GPDDA5pp: Glycerophosphodiester phosphodiesterase (Glycerophosphoinositol) | Sn-Glycero-3-phospho-1-inositol + H2O → Glycerol 3-phosphate + H+ + Myo-Inositol | periplasm | 3.1.4.44 | glpQ [ECW_m2433] | -
LPLIPAL2A120: Lysophospholipase L2 (2-acylglycerophosphotidate, n-C12:0) | 2-dodecanoyl-sn-glycerol 3-phosphate + H2O → Dodecanoate (n-C12:0) + Glycerol 3-phosphate + 2 H+ | cytosol | 3.1.1.5 | pldB [ECW_m4127] | -
LPLIPAL2A140: Lysophospholipase L2 (2-acylglycerophosphotidate, n-C14:0) | 2-tetradecanoyl-sn-glycerol 3-phosphate + H2O → Glycerol 3-phosphate + 2 H+ + Tetradecanoate (n-C14:0) | cytosol | 3.1.1.5 | pldB [ECW_m4127] | -
LPLIPAL2A141: Lysophospholipase L2 (2-acylglycerophosphotidate, n-C14:1) | 2-tetradec-7-enoyl-sn-glycerol 3-phosphate + H2O → Glycerol 3-phosphate + 2 H+ + Tetradecenoate (n-C14:1) | cytosol | 3.1.1.5 | pldB [ECW_m4127] | -
LPLIPAL2A160: Lysophospholipase L2 (2-acylglycerophosphotidate, n-C16:0) | 2-hexadecanoyl-sn-glycerol 3-phosphate + H2O → Glycerol 3-phosphate + 2 H+ + Hexadecanoate (n-C16:0) | cytosol | 3.1.1.5 | pldB [ECW_m4127] | -
LPLIPAL2A161: Lysophospholipase L2 (2-acylglycerophosphotidate, n-C16:1) | 2-hexadec-9-enoyl-sn-glycerol 3-phosphate + H2O → Glycerol 3-phosphate + 2 H+ + Hexadecenoate (n-C16:1) | cytosol | - | pldB [ECW_m4127] | -
LPLIPAL2A180: Lysophospholipase L2 (2-acylglycerophosphotidate, n-C18:0) | 2-octadecanoyl-sn-glycerol 3-phosphate + H2O → Glycerol 3-phosphate + 2 H+ + Octadecanoate (n-C18:0) | cytosol | 3.1.1.5 | pldB [ECW_m4127] | -
LPLIPAL2A181: Lysophospholipase L2 (2-acylglycerophosphotidate, n-C18:1) | 2-octadec-11-enoyl-sn-glycerol 3-phosphate + H2O → Glycerol 3-phosphate + 2 H+ + Octadecenoate (n-C18:1) | cytosol | - | pldB [ECW_m4127] | -
LPLIPAL2E120: Lysophospholipase L2 (2-acylglycerophosphoethanolamine, n-C12:0) | 2-Acyl-sn-glycero-3-phosphoethanolamine (n-C12:0) + H2O → Dodecanoate (n-C12:0) + Sn-Glycero-3-phosphoethanolamine + H+ | cytosol | - | pldB [ECW_m4127] | -
LPLIPAL2E140: Lysophospholipase L2 (2-acylglycerophosphoethanolamine, n-C14:0) | 2-Acyl-sn-glycero-3-phosphoethanolamine (n-C14:0) + H2O → Sn-Glycero-3-phosphoethanolamine + H+ + Tetradecanoate (n-C14:0) | cytosol | - | pldB [ECW_m4127] | -
LPLIPAL2E141: Lysophospholipase L2 (2-acylglycerophosphoethanolamine, n-C14:1) | 2-Acyl-sn-glycero-3-phosphoethanolamine (n-C14:1) + H2O → Sn-Glycero-3-phosphoethanolamine + H+ + Tetradecenoate (n-C14:1) | cytosol | - | pldB [ECW_m4127] | -
LPLIPAL2E160: Lysophospholipase L2 (2-acylglycerophosphoethanolamine, n-C16:0) | 2-Acyl-sn-glycero-3-phosphoethanolamine (n-C16:0) + H2O → Sn-Glycero-3-phosphoethanolamine + H+ + Hexadecanoate (n-C16:0) | cytosol | 3.1.1.5 | pldB [ECW_m4127] | -
LPLIPAL2E161: Lysophospholipase L2 (2-acylglycerophosphoethanolamine, n-C16:1) | 2-Acyl-sn-glycero-3-phosphoethanolamine (n-C16:1) + H2O → Sn-Glycero-3-phosphoethanolamine + H+ + Hexadecenoate (n-C16:1) | cytosol | - | pldB [ECW_m4127] | -
LPLIPAL2E180: Lysophospholipase L2 (2-acylglycerophosphoethanolamine, n-C18:0) | 2-Acyl-sn-glycero-3-phosphoethanolamine (n-C18:0) + H2O → Sn-Glycero-3-phosphoethanolamine + H+ + Octadecanoate (n-C18:0) | cytosol | 3.1.1.5 | pldB [ECW_m4127] | -
LPLIPAL2E181: Lysophospholipase L2 (2-acylglycerophosphoethanolamine, n-C18:1) | 2-Acyl-sn-glycero-3-phosphoethanolamine (n-C18:1) + H2O → Sn-Glycero-3-phosphoethanolamine + H+ + Octadecenoate (n-C18:1) | cytosol | - | pldB [ECW_m4127] | -
LPLIPAL2G120: Lysophospholipase L2 (2-acylglycerophosphoglycerol, n-C12:0) | 2-Acyl-sn-glycero-3-phosphoglycerol (n-C12:0) + H2O → Dodecanoate (n-C12:0) + Glycerophosphoglycerol + H+ | cytosol | - | pldB [ECW_m4127] | -
LPLIPAL2G140: Lysophospholipase L2 (2-acylglycerophosphoglycerol, n-C14:0) | 2-Acyl-sn-glycero-3-phosphoglycerol (n-C14:0) + H2O → Glycerophosphoglycerol + H+ + Tetradecanoate (n-C14:0) | cytosol | - | pldB [ECW_m4127] | -
LPLIPAL2G141: Lysophospholipase L2 (2-acylglycerophosphoglycerol, n-C14:1) | 2-Acyl-sn-glycero-3-phosphoglycerol (n-C14:1) + H2O → Glycerophosphoglycerol + H+ + Tetradecenoate (n-C14:1) | cytosol | - | pldB [ECW_m4127] | -
LPLIPAL2G160: Lysophospholipase L2 (2-acylglycerophosphoglycerol, n-C16:0) | 2-Acyl-sn-glycero-3-phosphoglycerol (n-C16:0) + H2O → Glycerophosphoglycerol + H+ + Hexadecanoate (n-C16:0) | cytosol | - | pldB [ECW_m4127] | -
LPLIPAL2G161: Lysophospholipase L2 (2-acylglycerophosphoglycerol, n-C16:1) | 2-Acyl-sn-glycero-3-phosphoglycerol (n-C16:1) + H2O → Glycerophosphoglycerol + H+ + Hexadecenoate (n-C16:1) | cytosol | - | pldB [ECW_m4127] | -
LPLIPAL2G180: Lysophospholipase L2 (2-acylglycerophosphoglycerol, n-C18:0) | 2-Acyl-sn-glycero-3-phosphoglycerol (n-C18:0) + H2O → Glycerophosphoglycerol + H+ + Octadecanoate (n-C18:0) | cytosol | - | pldB [ECW_m4127] | -
LPLIPAL2G181: Lysophospholipase L2 (2-acylglycerophosphoglycerol, n-C18:1) | 2-Acyl-sn-glycero-3-phosphoglycerol (n-C18:1) + H2O → Glycerophosphoglycerol + H+ + Octadecenoate (n-C18:1) | cytosol | - | pldB [ECW_m4127] | -
GPDDA1: Glycerophosphodiester phosphodiesterase (Glycerophosphocholine) | Sn-Glycero-3-phosphocholine + H2O → Choline + Glycerol 3-phosphate + H+ | cytosol | 3.1.4.46, 3.1.4.2 | ugpQ [ECW_m3708] | -
GPDDA1pp: Glycerophosphodiester phosphodiesterase (Glycerophosphocholine) | Sn-Glycero-3-phosphocholine + H2O → Choline + Glycerol 3-phosphate + H+ | periplasm | 3.1.4.46, 3.1.4.2 | glpQ [ECW_m2433] | -
GPDDA3: Glycerophosphodiester phosphodiesterase (Glycerophosphoserine) | Glycerophosphoserine + H2O → Glycerol 3-phosphate + H+ + L-Serine | cytosol | 3.1.4.46 | ugpQ [ECW_m3708] | -
GPDDA3pp: Glycerophosphodiester phosphodiesterase (Glycerophosphoserine) | Glycerophosphoserine + H2O → Glycerol 3-phosphate + H+ + L-Serine | periplasm | 3.1.4.46 | glpQ [ECW_m2433] | -
PGPP160pp: Phosphatidylglycerol phosphate phosphatase (periplasm, n-C16:0) | H2O + Phosphatidylglycerophosphate (dihexadecanoyl, n-C16:0) → Phosphatidylglycerol (dihexadecanoyl, n-C16:0) + Phosphate | periplasm | 3.1.3.27 | pgpA [ECW_m0487] or pgpB [ECW_m1372] | -
ALPATG160pp: Apolipoprotein N-acyltransferase (phosphatidylglycerol, periplasm) | Applipoprotein + Phosphatidylglycerol (dihexadecanoyl, n-C16:0) → 2-Acyl-sn-glycero-3-phosphoglycerol (n-C16:0) + Lipoprotein | periplasm | - | lnt [ECW_m0712] and lpp [ECW_m1844] | -
CLPNS160pp: Cardiolipin synthase (periplasmic, n-C16:0) | 2 Phosphatidylglycerol (dihexadecanoyl, n-C16:0) ⇌ Cardiolipin (tetrahexadecanoyl, n-C16:0) + Glycerol | periplasm | - | ybhO [ECW_m0845] or cls [ECW_m1341] | -
CLPNH160pp: Cardiolipin hydrolase (periplasm, n-C16:0) | Cardiolipin (tetrahexadecanoyl, n-C16:0) + H2O → H+ + 1,2-dihexadecanoyl-sn-glycerol 3-phosphate + Phosphatidylglycerol (dihexadecanoyl, n-C16:0) | periplasm | - | - | -
PAPA160pp: Phosphatidate phosphatase (periplasmic, n-C16:0) | H2O + 1,2-dihexadecanoyl-sn-glycerol 3-phosphate → 1,2-Diacyl-sn-glycerol (dihexadecanoyl, n-C16:0) + Phosphate | periplasm | 3.1.3.4 | pgpB [ECW_m1372] | -
PLIPA1A160pp: Phospholipase A1 (phosphatidate, n-C16:0) (periplasm) | H2O + 1,2-dihexadecanoyl-sn-glycerol 3-phosphate → 2-hexadecanoyl-sn-glycerol 3-phosphate + Hexadecanoate (n-C16:0) | periplasm | 3.1.1.32 | pldA [ECW_m4123] | -
PLIPA2A160pp: Phospholipase A2 (phosphatidate, n-C16:0) (periplasm) | H2O + 1,2-dihexadecanoyl-sn-glycerol 3-phosphate → 1-hexadecanoyl-sn-glycerol 3-phosphate + H+ + Hexadecanoate (n-C16:0) | periplasm | 3.1.1.4 | pldA [ECW_m4123] | -
LPLIPAL1A160pp: Lysophospholipase L1 (2-acylglycerophosphotidate, n-C16:0) (periplasm) | 1-hexadecanoyl-sn-glycerol 3-phosphate + H2O → Glycerol 3-phosphate + H+ + Hexadecanoate (n-C16:0) | periplasm | 3.1.1.5 | tesA [ECW_m0567] | -
PLIPA1G160pp: Phospholipase A1 (phosphatidylglycerol, n-C16:0) (periplasm) | H2O + Phosphatidylglycerol (dihexadecanoyl, n-C16:0) → 2-Acyl-sn-glycero-3-phosphoglycerol (n-C16:0) + H+ + Hexadecanoate (n-C16:0) | periplasm | - | pldA [ECW_m4123] | -
PLIPA2G160pp: Phospholipase A2 (phosphatidylglycerol, n-C16:0) (periplasm) | H2O + Phosphatidylglycerol (dihexadecanoyl, n-C16:0) → 1-Acyl-sn-glycero-3-phosphoglycerol (n-C16:0) + H+ + Hexadecanoate (n-C16:0) | periplasm | - | pldA [ECW_m4123] | -
LPLIPAL1G160pp: Lysophospholipase L1 (2-acylglycerophosphoglycerol, n-C16:0) (periplasm) | 1-Acyl-sn-glycero-3-phosphoglycerol (n-C16:0) + H2O → Glycerophosphoglycerol + H+ + Hexadecanoate (n-C16:0) | periplasm | - | tesA [ECW_m0567] | -
GPDDA4pp: Glycerophosphodiester phosphodiesterase (Glycerophosphoglycerol) | Glycerophosphoglycerol + H2O → Glycerol 3-phosphate + Glycerol + H+ | periplasm | 3.1.4.46 | glpQ [ECW_m2433] | -
CLPNS120pp: Cardiolipin synthase (periplasmic, n-C12:0) | 2 Phosphatidylglycerol (didodecanoyl, n-C12:0) ⇌ Cardiolipin (tetradodecanoyl, n-C12:0) + Glycerol | periplasm | - | ybhO [ECW_m0845] or cls [ECW_m1341] | -
CLPNH120pp: Cardiolipin hydrolase (periplasm, n-C12:0) | Cardiolipin (tetradodecanoyl, n-C12:0) + H2O → H+ + 1,2-didodecanoyl-sn-glycerol 3-phosphate + Phosphatidylglycerol (didodecanoyl, n-C12:0) | periplasm | - | - | -
PAPA120pp: Phosphatidate phosphatase (periplasmic, n-C12:0) | H2O + 1,2-didodecanoyl-sn-glycerol 3-phosphate → 1,2-Diacyl-sn-glycerol (didodecanoyl, n-C12:0) + Phosphate | periplasm | - | pgpB [ECW_m1372] | -
PLIPA1A120pp: Phospholipase A1 (phosphatidate, n-C12:0) (periplasm) | H2O + 1,2-didodecanoyl-sn-glycerol 3-phosphate → 2-dodecanoyl-sn-glycerol 3-phosphate + Dodecanoate (n-C12:0) | periplasm | 3.1.1.32 | pldA [ECW_m4123] | -
PLIPA2A120pp: Phospholipase A2 (phosphatidate, n-C12:0) (periplasm) | H2O + 1,2-didodecanoyl-sn-glycerol 3-phosphate → 1-dodecanoyl-sn-glycerol 3-phosphate + Dodecanoate (n-C12:0) + H+ | periplasm | 3.1.1.4 | pldA [ECW_m4123] | -
LPLIPAL1A120pp: Lysophospholipase L1 (2-acylglycerophosphotidate, n-C12:0) (periplasm) | 1-dodecanoyl-sn-glycerol 3-phosphate + H2O → Dodecanoate (n-C12:0) + Glycerol 3-phosphate + H+ | periplasm | 3.1.1.5 | tesA [ECW_m0567] | -
PLIPA1G120pp: Phospholipase A1 (phosphatidylglycerol, n-C12:0) (periplasm) | H2O + Phosphatidylglycerol (didodecanoyl, n-C12:0) → 2-Acyl-sn-glycero-3-phosphoglycerol (n-C12:0) + Dodecanoate (n-C12:0) + H+ | periplasm | - | pldA [ECW_m4123] | -
PLIPA2G120pp: Phospholipase A2 (phosphatidylglycerol, n-C12:0) (periplasm) | H2O + Phosphatidylglycerol (didodecanoyl, n-C12:0) → 1-Acyl-sn-glycero-3-phosphoglycerol (n-C12:0) + Dodecanoate (n-C12:0) + H+ | periplasm | - | pldA [ECW_m4123] | -
LPLIPAL1G120pp: Lysophospholipase L1 (2-acylglycerophosphoglycerol, n-C12:0) (periplasm) | 1-Acyl-sn-glycero-3-phosphoglycerol (n-C12:0) + H2O → Dodecanoate (n-C12:0) + Glycerophosphoglycerol + H+ | periplasm | - | tesA [ECW_m0567] | -
CLPNS140pp: Cardiolipin synthase (periplasmic, n-C14:0) | 2 Phosphatidylglycerol (ditetradecanoyl, n-C14:0) ⇌ Cardiolipin (tetratetradecanoyl, n-C14:0) + Glycerol | periplasm | - | cls [ECW_m1341] or ybhO [ECW_m0845] | -
CLPNH140pp: Cardiolipin hydrolase (periplasm, n-C14:0) | Cardiolipin (tetratetradecanoyl, n-C14:0) + H2O → H+ + 1,2-ditetradecanoyl-sn-glycerol 3-phosphate + Phosphatidylglycerol (ditetradecanoyl, n-C14:0) | periplasm | - | - | -
PAPA140pp: Phosphatidate phosphatase (periplasmic, n-C14:0) | H2O + 1,2-ditetradecanoyl-sn-glycerol 3-phosphate → 1,2-Diacyl-sn-glycerol (ditetradecanoyl, n-C14:0) + Phosphate | periplasm | - | pgpB [ECW_m1372] | -
PLIPA1A140pp: Phospholipase A1 (phosphatidate, n-C14:0) (periplasm) | H2O + 1,2-ditetradecanoyl-sn-glycerol 3-phosphate → 2-tetradecanoyl-sn-glycerol 3-phosphate + Tetradecanoate (n-C14:0) | periplasm | 3.1.1.32 | pldA [ECW_m4123] | -
PLIPA2A140pp: Phospholipase A2 (phosphatidate, n-C14:0) (periplasm) | H2O + 1,2-ditetradecanoyl-sn-glycerol 3-phosphate → 1-tetradecanoyl-sn-glycerol 3-phosphate + H+ + Tetradecanoate (n-C14:0) | periplasm | 3.1.1.4 | pldA [ECW_m4123] | -
LPLIPAL1A140pp: Lysophospholipase L1 (2-acylglycerophosphotidate, n-C14:0) (periplasm) | 1-tetradecanoyl-sn-glycerol 3-phosphate + H2O → Glycerol 3-phosphate + H+ + Tetradecanoate (n-C14:0) | periplasm | 3.1.1.5 | tesA [ECW_m0567] | -
PLIPA1G140pp: Phospholipase A1 (phosphatidylglycerol, n-C14:0) (periplasm) | H2O + Phosphatidylglycerol (ditetradecanoyl, n-C14:0) → 2-Acyl-sn-glycero-3-phosphoglycerol (n-C14:0) + H+ + Tetradecanoate (n-C14:0) | periplasm | - | pldA [ECW_m4123] | -
PLIPA2G140pp: Phospholipase A2 (phosphatidylglycerol, n-C14:0) (periplasm) | H2O + Phosphatidylglycerol (ditetradecanoyl, n-C14:0) → 1-Acyl-sn-glycero-3-phosphoglycerol (n-C14:0) + H+ + Tetradecanoate (n-C14:0) | periplasm | - | pldA [ECW_m4123] | -
LPLIPAL1G140pp: Lysophospholipase L1 (2-acylglycerophosphoglycerol, n-C14:0) (periplasm) | 1-Acyl-sn-glycero-3-phosphoglycerol (n-C14:0) + H2O → Glycerophosphoglycerol + H+ + Tetradecanoate (n-C14:0) | periplasm | - | tesA [ECW_m0567] | -
CLPNS141pp: Cardiolipin synthase (periplasmic, n-C14:1) | 2 Phosphatidylglycerol (ditetradec-7-enoyl, n-C14:1) ⇌ Cardiolipin (tetratetradec-7-enoyl, n-C14:1) + Glycerol | periplasm | - | ybhO [ECW_m0845] or cls [ECW_m1341] | -
CLPNH141pp: Cardiolipin hydrolase (periplasm, n-C14:1) | Cardiolipin (tetratetradec-7-enoyl, n-C14:1) + H2O → H+ + 1,2-ditetradec-7-enoyl-sn-glycerol 3-phosphate + Phosphatidylglycerol (ditetradec-7-enoyl, n-C14:1) | periplasm | - | - | -
PAPA141pp: Phosphatidate phosphatase (periplasmic, n-C14:1) | H2O + 1,2-ditetradec-7-enoyl-sn-glycerol 3-phosphate → 1,2-Diacyl-sn-glycerol (ditetradec-7-enoyl, n-C14:1) + Phosphate | periplasm | - | pgpB [ECW_m1372] | -
PLIPA1A141pp: Phospholipase A1 (phosphatidate, n-C14:1) (periplasm) | H2O + 1,2-ditetradec-7-enoyl-sn-glycerol 3-phosphate → 2-tetradec-7-enoyl-sn-glycerol 3-phosphate + Tetradecenoate (n-C14:1) | periplasm | 3.1.1.32 | pldA [ECW_m4123] | -
PLIPA2A141pp: Phospholipase A2 (phosphatidate, n-C14:1) (periplasm) | H2O + 1,2-ditetradec-7-enoyl-sn-glycerol 3-phosphate → 1-tetradec-7-enoyl-sn-glycerol 3-phosphate + H+ + Tetradecenoate (n-C14:1) | periplasm | 3.1.1.4 | pldA [ECW_m4123] | -
LPLIPAL1A141pp: Lysophospholipase L1 (2-acylglycerophosphotidate, n-C14:1) (periplasm) | 1-tetradec-7-enoyl-sn-glycerol 3-phosphate + H2O → Glycerol 3-phosphate + H+ + Tetradecenoate (n-C14:1) | periplasm | 3.1.1.5 | tesA [ECW_m0567] | -
PLIPA1G141pp: Phospholipase A1 (phosphatidylglycerol, n-C14:1) (periplasm) | H2O + Phosphatidylglycerol (ditetradec-7-enoyl, n-C14:1) → 2-Acyl-sn-glycero-3-phosphoglycerol (n-C14:1) + H+ + Tetradecenoate (n-C14:1) | periplasm | - | pldA [ECW_m4123] | -
PLIPA2G141pp: Phospholipase A2 (phosphatidylglycerol, n-C14:1) (periplasm) | H2O + Phosphatidylglycerol (ditetradec-7-enoyl, n-C14:1) → 1-Acyl-sn-glycero-3-phosphoglycerol (n-C14:1) + H+ + Tetradecenoate (n-C14:1) | periplasm | - | pldA [ECW_m4123] | -
LPLIPAL1G141pp: Lysophospholipase L1 (2-acylglycerophosphoglycerol, n-C14:1) (periplasm) | 1-Acyl-sn-glycero-3-phosphoglycerol (n-C14:1) + H2O → Glycerophosphoglycerol + H+ + Tetradecenoate (n-C14:1) | periplasm | - | tesA [ECW_m0567] | -
CLPNS161pp: Cardiolipin synthase (periplasmic, n-C16:1) | 2 Phosphatidylglycerol (dihexadec-9-enoyl, n-C16:1) ⇌ Cardiolipin (tetrahexadec-9-enoyl, n-C16:1) + Glycerol | periplasm | - | cls [ECW_m1341] or ybhO [ECW_m0845] | -
CLPNH161pp: Cardiolipin hydrolase (periplasm, n-C16:1) | Cardiolipin (tetrahexadec-9-enoyl, n-C16:1) + H2O → H+ + 1,2-dihexadec-9-enoyl-sn-glycerol 3-phosphate + Phosphatidylglycerol (dihexadec-9-enoyl, n-C16:1) | periplasm | - | - | -
PAPA161pp: Phosphatidate phosphatase (periplasmic, n-C16:1) | H2O + 1,2-dihexadec-9-enoyl-sn-glycerol 3-phosphate → 1,2-Diacyl-sn-glycerol (dihexadec-9-enoyl, n-C16:1) + Phosphate | periplasm | - | pgpB [ECW_m1372] | -
PLIPA1A161pp: Phospholipase A1 (phosphatidate, n-C16:1) (periplasm) | H2O + 1,2-dihexadec-9-enoyl-sn-glycerol 3-phosphate → 2-hexadec-9-enoyl-sn-glycerol 3-phosphate + Hexadecenoate (n-C16:1) | periplasm | - | pldA [ECW_m4123] | -
PLIPA2A161pp: Phospholipase A2 (phosphatidate, n-C16:1) (periplasm) | H2O + 1,2-dihexadec-9-enoyl-sn-glycerol 3-phosphate → 1-hexadec-9-enoyl-sn-glycerol 3-phosphate + H+ + Hexadecenoate (n-C16:1) | periplasm | - | pldA [ECW_m4123] | -
LPLIPAL1A161pp: Lysophospholipase L1 (2-acylglycerophosphotidate, n-C16:1) (periplasm) | 1-hexadec-9-enoyl-sn-glycerol 3-phosphate + H2O → Glycerol 3-phosphate + H+ + Hexadecenoate (n-C16:1) | periplasm | - | tesA [ECW_m0567] | -
PLIPA1G161pp: Phospholipase A1 (phosphatidylglycerol, n-C16:1) (periplasm) | H2O + Phosphatidylglycerol (dihexadec-9-enoyl, n-C16:1) → 2-Acyl-sn-glycero-3-phosphoglycerol (n-C16:1) + H+ + Hexadecenoate (n-C16:1) | periplasm | - | pldA [ECW_m4123] | -
PLIPA2G161pp: Phospholipase A2 (phosphatidylglycerol, n-C16:1) (periplasm) | H2O + Phosphatidylglycerol (dihexadec-9-enoyl, n-C16:1) → 1-Acyl-sn-glycero-3-phosphoglycerol (n-C16:1) + H+ + Hexadecenoate (n-C16:1) | periplasm | - | pldA [ECW_m4123] | -
LPLIPAL1G161pp: Lysophospholipase L1 (2-acylglycerophosphoglycerol, n-C16:1) (periplasm) | 1-Acyl-sn-glycero-3-phosphoglycerol (n-C16:1) + H2O → Glycerophosphoglycerol + H+ + Hexadecenoate (n-C16:1) | periplasm | - | tesA [ECW_m0567] | -
CLPNS180pp: Cardiolipin synthase (periplasmic, n-C18:0) | 2 Phosphatidylglycerol (dioctadecanoyl, n-C18:0) ⇌ Cardiolipin (tetraoctadecanoyl, n-C18:0) + Glycerol | periplasm | - | ybhO [ECW_m0845] or cls [ECW_m1341] | -
CLPNH180pp: Cardiolipin hydrolase (periplasm, n-C18:0) | Cardiolipin (tetraoctadecanoyl, n-C18:0) + H2O → H+ + 1,2-dioctadecanoyl-sn-glycerol 3-phosphate + Phosphatidylglycerol (dioctadecanoyl, n-C18:0) | periplasm | - | - | -
PAPA180pp: Phosphatidate phosphatase (periplasmic, n-C18:0) | H2O + 1,2-dioctadecanoyl-sn-glycerol 3-phosphate → 1,2-Diacyl-sn-glycerol (dioctadecanoyl, n-C18:0) + Phosphate | periplasm | - | pgpB [ECW_m1372] | -
PLIPA1A180pp: Phospholipase A1 (phosphatidate, n-C18:0) (periplasm) | H2O + 1,2-dioctadecanoyl-sn-glycerol 3-phosphate → 2-octadecanoyl-sn-glycerol 3-phosphate + Octadecanoate (n-C18:0) | periplasm | 3.1.1.32 | pldA [ECW_m4123] | -
PLIPA2A180pp: Phospholipase A2 (phosphatidate, n-C18:0) (periplasm) | H2O + 1,2-dioctadecanoyl-sn-glycerol 3-phosphate → 1-octadecanoyl-sn-glycerol 3-phosphate + H+ + Octadecanoate (n-C18:0) | periplasm | 3.1.1.4 | pldA [ECW_m4123] | -
LPLIPAL1A180pp: Lysophospholipase L1 (2-acylglycerophosphotidate, n-C18:0) (periplasm) | 1-octadecanoyl-sn-glycerol 3-phosphate + H2O → Glycerol 3-phosphate + H+ + Octadecanoate (n-C18:0) | periplasm | 3.1.1.5 | tesA [ECW_m0567] | -
PLIPA1G180pp: Phospholipase A1 (phosphatidylglycerol, n-C18:0) (periplasm) | H2O + Phosphatidylglycerol (dioctadecanoyl, n-C18:0) → 2-Acyl-sn-glycero-3-phosphoglycerol (n-C18:0) + H+ + Octadecanoate (n-C18:0) | periplasm | - | pldA [ECW_m4123] | -
PLIPA2G180pp: Phospholipase A2 (phosphatidylglycerol, n-C18:0) (periplasm) | H2O + Phosphatidylglycerol (dioctadecanoyl, n-C18:0) → 1-Acyl-sn-glycero-3-phosphoglycerol (n-C18:0) + H+ + Octadecanoate (n-C18:0) | periplasm | - | pldA [ECW_m4123] | -
LPLIPAL1G180pp: Lysophospholipase L1 (2-acylglycerophosphoglycerol, n-C18:0) (periplasm) | 1-Acyl-sn-glycero-3-phosphoglycerol (n-C18:0) + H2O → Glycerophosphoglycerol + H+ + Octadecanoate (n-C18:0) | periplasm | - | tesA [ECW_m0567] | -
CLPNS181pp: Cardiolipin synthase (periplasmic, n-C18:1) | 2 Phosphatidylglycerol (dioctadec-11-enoyl, n-C18:1) ⇌ Cardiolipin (tetraoctadec-11-enoyl, n-C18:1) + Glycerol | periplasm | - | ybhO [ECW_m0845] or cls [ECW_m1341] | -
CLPNH181pp: Cardiolipin hydrolase (periplasm, n-C18:1) | Cardiolipin (tetraoctadec-11-enoyl, n-C18:1) + H2O → H+ + 1,2-dioctadec-11-enoyl-sn-glycerol 3-phosphate + Phosphatidylglycerol (dioctadec-11-enoyl, n-C18:1) | periplasm | - | - | -
PAPA181pp: Phosphatidate phosphatase (periplasmic, n-C18:1) | H2O + 1,2-dioctadec-11-enoyl-sn-glycerol 3-phosphate → 1,2-Diacyl-sn-glycerol (dioctadec-11-enoyl, n-C18:1) + Phosphate | periplasm | - | pgpB [ECW_m1372] | -
PLIPA1A181pp: Phospholipase A1 (phosphatidate, n-C18:1) (periplasm) | H2O + 1,2-dioctadec-11-enoyl-sn-glycerol 3-phosphate → 2-octadec-11-enoyl-sn-glycerol 3-phosphate + Octadecenoate (n-C18:1) | periplasm | - | pldA [ECW_m4123] | -
PLIPA2A181pp: Phospholipase A2 (phosphatidate, n-C18:1) (periplasm) | H2O + 1,2-dioctadec-11-enoyl-sn-glycerol 3-phosphate → 1-octadec-11-enoyl-sn-glycerol 3-phosphate + H+ + Octadecenoate (n-C18:1) | periplasm | - | pldA [ECW_m4123] | -
LPLIPAL1A181pp: Lysophospholipase L1 (2-acylglycerophosphotidate, n-C18:1) (periplasm) | 1-octadec-11-enoyl-sn-glycerol 3-phosphate + H2O → Glycerol 3-phosphate + H+ + Octadecenoate (n-C18:1) | periplasm | - | tesA [ECW_m0567] | -
PLIPA1G181pp: Phospholipase A1 (phosphatidylglycerol, n-C18:1) (periplasm) | H2O + Phosphatidylglycerol (dioctadec-11-enoyl, n-C18:1) → 2-Acyl-sn-glycero-3-phosphoglycerol (n-C18:1) + H+ + Octadecenoate (n-C18:1) | periplasm | - | pldA [ECW_m4123] | -
PLIPA2G181pp: Phospholipase A2 (phosphatidylglycerol, n-C18:1) (periplasm) | H2O + Phosphatidylglycerol (dioctadec-11-enoyl, n-C18:1) → 1-Acyl-sn-glycero-3-phosphoglycerol (n-C18:1) + H+ + Octadecenoate (n-C18:1) | periplasm | - | pldA [ECW_m4123] | -
LPLIPAL1G181pp: Lysophospholipase L1 (2-acylglycerophosphoglycerol, n-C18:1) (periplasm) | 1-Acyl-sn-glycero-3-phosphoglycerol (n-C18:1) + H2O → Glycerophosphoglycerol + H+ + Octadecenoate (n-C18:1) | periplasm | - | tesA [ECW_m0567] | -
PGPP161pp: Phosphatidylglycerol phosphate phosphatase (periplasm, n-C16:1) | H2O + Phosphatidylglycerophosphate (dihexadec-9-enoyl, n-C16:1) → Phosphatidylglycerol (dihexadec-9-enoyl, n-C16:1) + Phosphate | periplasm | 3.1.3.27 | pgpA [ECW_m0487] or pgpB [ECW_m1372] | -
PGPP180pp: Phosphatidylglycerol phosphate phosphatase (periplasm, n-C18:0) | H2O + Phosphatidylglycerophosphate (dioctadecanoyl, n-C18:0) → Phosphatidylglycerol (dioctadecanoyl, n-C18:0) + Phosphate | periplasm | 3.1.3.27 | pgpA [ECW_m0487] or pgpB [ECW_m1372] | -
PGPP120pp: Phosphatidylglycerol phosphate phosphatase (periplasm, n-C14:0) | H2O + Phosphatidylglycerophosphate (didodecanoyl, n-C12:0) → Phosphatidylglycerol (didodecanoyl, n-C12:0) + Phosphate | periplasm | 3.1.3.27 | pgpA [ECW_m0487] or pgpB [ECW_m1372] | -
PGPP140pp: Phosphatidylglycerol phosphate phosphatase (periplasm, n-C14:0) | H2O + Phosphatidylglycerophosphate (ditetradecanoyl, n-C14:0) → Phosphatidylglycerol (ditetradecanoyl, n-C14:0) + Phosphate | periplasm | - | pgpA [ECW_m0487] or pgpB [ECW_m1372] | -
PGPP181pp: Phosphatidylglycerol phosphate phosphatase (periplasm, n-C18:1) | H2O + Phosphatidylglycerophosphate (dioctadec-11-enoyl, n-C18:1) → Phosphatidylglycerol (dioctadec-11-enoyl, n-C18:1) + Phosphate | periplasm | 3.1.3.27 | pgpA [ECW_m0487] or pgpB [ECW_m1372] | -
PGPP141pp: Phosphatidylglycerol phosphate phosphatase (periplasm, n-C14:1) | H2O + Phosphatidylglycerophosphate (ditetradec-7-enoyl, n-C14:1) → Phosphatidylglycerol (ditetradec-7-enoyl, n-C14:1) + Phosphate | periplasm | - | pgpA [ECW_m0487] or pgpB [ECW_m1372] | -
PLIPA1E120pp: Phospholipase A1 (phosphatidylethanolamine, n-C12:0) (periplasm) | H2O + Phosphatidylethanolamine (didodecanoyl, n-C12:0) → 2-Acyl-sn-glycero-3-phosphoethanolamine (n-C12:0) + Dodecanoate (n-C12:0) + H+ | periplasm | - | pldA [ECW_m4123] | -
PLIPA1E140pp: Phospholipase A1 (phosphatidylethanolamine, n-C14:0) (periplasm) | H2O + Phosphatidylethanolamine (ditetradecanoyl, n-C14:0) → 2-Acyl-sn-glycero-3-phosphoethanolamine (n-C14:0) + H+ + Tetradecanoate (n-C14:0) | periplasm | - | pldA [ECW_m4123] | -
PLIPA1E141pp: Phospholipase A1 (phosphatidylethanolamine, n-C14:1) (periplasm) | H2O + Phosphatidylethanolamine (ditetradec-7-enoyl, n-C14:1) → 2-Acyl-sn-glycero-3-phosphoethanolamine (n-C14:1) + H+ + Tetradecenoate (n-C14:1) | periplasm | - | pldA [ECW_m4123] | -
PLIPA1E160pp: Phospholipase A1 (phosphatidylethanolamine, n-C16:0) (periplasm) | H2O + Phosphatidylethanolamine (dihexadecanoyl, n-C16:0) → 2-Acyl-sn-glycero-3-phosphoethanolamine (n-C16:0) + H+ + Hexadecanoate (n-C16:0) | periplasm | 3.1.1.32 | pldA [ECW_m4123] | -
PLIPA1E161pp: Phospholipase A1 (phosphatidylethanolamine, n-C16:1) (periplasm) | H2O + Phosphatidylethanolamine (dihexadec-9enoyl, n-C16:1) → 2-Acyl-sn-glycero-3-phosphoethanolamine (n-C16:1) + H+ + Hexadecenoate (n-C16:1) | periplasm | - | pldA [ECW_m4123] | -
PLIPA1E180pp: Phospholipase A1 (phosphatidylethanolamine, n-C18:0) (periplasm) | H2O + Phosphatidylethanolamine (dioctadecanoyl, n-C18:0) → 2-Acyl-sn-glycero-3-phosphoethanolamine (n-C18:0) + H+ + Octadecanoate (n-C18:0) | periplasm | 3.1.1.32 | pldA [ECW_m4123] | -
PLIPA1E181pp: Phospholipase A1 (phosphatidylethanolamine, n-C18:1) (periplasm) | H2O + Phosphatidylethanolamine (dioctadec-11-enoyl, n-C18:1) → 2-Acyl-sn-glycero-3-phosphoethanolamine (n-C18:1) + H+ + Octadecenoate (n-C18:1) | periplasm | - | pldA [ECW_m4123] | -
PLIPA2E120pp: Phospholipase A2 (phosphatidylethanolamine, n-C12:0) (periplasm) | H2O + Phosphatidylethanolamine (didodecanoyl, n-C12:0) → 1-Acyl-sn-glycero-3-phosphoethanolamine (n-C12:0) + Dodecanoate (n-C12:0) + H+ | periplasm | - | pldA [ECW_m4123] | -
LPLIPAL1E120pp: Lysophospholipase L1 (2-acylglycerophosphoethanolamine, n-C12:0) (periplasm) | 1-Acyl-sn-glycero-3-phosphoethanolamine (n-C12:0) + H2O → Dodecanoate (n-C12:0) + Sn-Glycero-3-phosphoethanolamine + H+ | periplasm | - | tesA [ECW_m0567] | -
GPDDA2pp: Glycerophosphodiester phosphodiesterase (Glycerophosphoethanolamine) | Sn-Glycero-3-phosphoethanolamine + H2O → Ethanolamine + Glycerol 3-phosphate + H+ | periplasm | 3.1.4.46, 3.1.4.2 | glpQ [ECW_m2433] | -
PLIPA2E140pp: Phospholipase A2 (phosphatidylethanolamine, n-C14:0) (periplasm) | H2O + Phosphatidylethanolamine (ditetradecanoyl, n-C14:0) → 1-Acyl-sn-glycero-3-phosphoethanolamine (n-C14:0) + H+ + Tetradecanoate (n-C14:0) | periplasm | - | pldA [ECW_m4123] | -
LPLIPAL1E140pp: Lysophospholipase L1 (2-acylglycerophosphoethanolamine, n-C14:0) (periplasm) | 1-Acyl-sn-glycero-3-phosphoethanolamine (n-C14:0) + H2O → Sn-Glycero-3-phosphoethanolamine + H+ + Tetradecanoate (n-C14:0) | periplasm | - | tesA [ECW_m0567] | -
PLIPA2E141pp: Phospholipase A2 (phosphatidylethanolamine, n-C14:1) (periplasm) | H2O + Phosphatidylethanolamine (ditetradec-7-enoyl, n-C14:1) → 1-Acyl-sn-glycero-3-phosphoethanolamine (n-C14:1) + H+ + Tetradecenoate (n-C14:1) | periplasm | - | pldA [ECW_m4123] | -
LPLIPAL1E141pp: Lysophospholipase L1 (2-acylglycerophosphoethanolamine, n-C14:1) (periplasm) | 1-Acyl-sn-glycero-3-phosphoethanolamine (n-C14:1) + H2O → Sn-Glycero-3-phosphoethanolamine + H+ + Tetradecenoate (n-C14:1) | periplasm | - | tesA [ECW_m0567] | -
PLIPA2E160pp: Phospholipase A2 (phosphatidylethanolamine, n-C16:0) (periplasm) | H2O + Phosphatidylethanolamine (dihexadecanoyl, n-C16:0) → 1-Acyl-sn-glycero-3-phosphoethanolamine (n-C16:0) + H+ + Hexadecanoate (n-C16:0) | periplasm | - | pldA [ECW_m4123] | -
LPLIPAL1E160pp: Lysophospholipase L1 (2-acylglycerophosphoethanolamine, n-C16:0) (periplasm) | 1-Acyl-sn-glycero-3-phosphoethanolamine (n-C16:0) + H2O → Sn-Glycero-3-phosphoethanolamine + H+ + Hexadecanoate (n-C16:0) | periplasm | - | tesA [ECW_m0567] | -
PLIPA2E161pp: Phospholipase A2 (phosphatidylethanolamine, n-C16:1) (periplasm) | H2O + Phosphatidylethanolamine (dihexadec-9enoyl, n-C16:1) → 1-Acyl-sn-glycero-3-phosphoethanolamine (n-C16:1) + H+ + Hexadecenoate (n-C16:1) | periplasm | - | pldA [ECW_m4123] | -
LPLIPAL1E161pp: Lysophospholipase L1 (2-acylglycerophosphoethanolamine, n-C16:1) (periplasm) | 1-Acyl-sn-glycero-3-phosphoethanolamine (n-C16:1) + H2O → Sn-Glycero-3-phosphoethanolamine + H+ + Hexadecenoate (n-C16:1) | periplasm | - | tesA [ECW_m0567] | -
PLIPA2E180pp: Phospholipase A2 (phosphatidylethanolamine, n-C18:0) (periplasm) | H2O + Phosphatidylethanolamine (dioctadecanoyl, n-C18:0) → 1-Acyl-sn-glycero-3-phosphoethanolamine (n-C18:0) + H+ + Octadecanoate (n-C18:0) | periplasm | - | pldA [ECW_m4123] | -
LPLIPAL1E180pp: Lysophospholipase L1 (2-acylglycerophosphoethanolamine, n-C18:0) (periplasm) | 1-Acyl-sn-glycero-3-phosphoethanolamine (n-C18:0) + H2O → Sn-Glycero-3-phosphoethanolamine + H+ + Octadecanoate (n-C18:0) | periplasm | - | tesA [ECW_m0567] | -
PLIPA2E181pp: Phospholipase A2 (phosphatidylethanolamine, n-C18:1) (periplasm) | H2O + Phosphatidylethanolamine (dioctadec-11-enoyl, n-C18:1) → 1-Acyl-sn-glycero-3-phosphoethanolamine (n-C18:1) + H+ + Octadecenoate (n-C18:1) | periplasm | - | pldA [ECW_m4123] | -
LPLIPAL1E181pp: Lysophospholipase L1 (2-acylglycerophosphoethanolamine, n-C18:1) (periplasm) | 1-Acyl-sn-glycero-3-phosphoethanolamine (n-C18:1) + H2O → Sn-Glycero-3-phosphoethanolamine + H+ + Octadecenoate (n-C18:1) | periplasm | - | tesA [ECW_m0567] | -